Regulog: T-box(Val) - Clostridiaceae
Species: Clostridiaceae
Database: RegPrecise 3
Biological process: Amino acid metabolism
Effector: Val-tRNA
Regulator family: RF00230
Regulator type: RNA regulatory element
Genomes: Clostridium beijerincki NCIMB 8052 (3 genes); Clostridium perfringens ATCC 13124 (1 genes); Clostridium tetani E88 (1 genes); Clostridium acetobutylicum ATCC 824 (2 genes); Clostridium difficile 630 (1 genes); Clostridium sp. OhILAs (1 genes); Clostridium phytofermentans ISDg (3 genes); Clostridium novyi NT (1 genes); Clostridium cellulolyticum H10 (2 genes); Clostridium scindens ATCC 35704 (4 genes); Clostridium botulinum A str. ATCC 3502 (2 genes); Clostridium kluyveri DSM 555 (1 genes); Clostridium bartlettii DSM 16795 (1 genes); Clostridium butyricum 5521 (1 genes); Clostridium nexile DSM 1787 (1 genes); Clostridium hiranonis DSM 13275 (1 genes); Clostridium sp. L2-50 (3 genes)

Regulated gene orthologs, most conserved first:
- valS (Valyl-tRNA synthetase (EC 6.1.1.9)): 17 of 17 genomes (Cbei_1782, CPF_2175, CTC02302, CAC2399, CD3256, Clos_2038, null, NT01CX_1727, Ccel_1199, CLOSCI_02273, CBO3164, CKL_3219, CLOBAR_00333, CBY_0347, CLONEX_03903, CLOHIR_00746, CLOL250_01610)
- ilvB (Acetolactate synthase large subunit (EC 2.2.1.6)): 2 of 17 genomes (Cbei_2646, Cphy_3347)
- ilvB1 (Acetolactate synthase large subunit (EC 2.2.1.6)): 2 of 17 genomes (CLOSCI_01159, CLOL250_00238)
- ilvH2 (Acetolactate synthase small subunit (EC 2.2.1.6)): 2 of 17 genomes (CLOSCI_01160, CLOL250_00237)
- ilvH1 (Acetolactate synthase small subunit (EC 2.2.1.6)): 1 of 17 genomes (Cbei_2647)
- ilvC (Ketol-acid reductoisomerase (EC 1.1.1.86)): 1 of 17 genomes (CAC0091)
- ilvD (Dihydroxy-acid dehydratase (EC 4.2.1.9)): 1 of 17 genomes (Cphy_3348)
- ilvE1 (Branched-chain amino acid aminotransferase (EC 2.6.1.42)): 1 of 17 genomes (CLOSCI_01161)
